Caption: The current understanding of the alkannin/shikonin (A/S) biosynthetic pathway, together with the effect of methyl jasmonate (MeJA) and salicylic acid (SA) on gene expression. For differential expression, raw reads were mapped to Lithospermum erythrorhizon genome, a sister species to L. officinale with very recent divergence histories (divergence time approx. 0.5 million years). Uncharacterized steps in the pathway are shown with question marks and dashed arrows. Single and double dashed arrows depict one and multiple steps that are unknown, respectively. Coloured letters indicate characterised steps. The mean log2 fold-change in expression level of MeJA (red) and SA (white) treated roots as compared to control in mevalonate (MVA), phenylpropanoid (PHP), and A/S pathway are shown. *Denotes differentially expressed genes at log2fold >|1| and FDR < 0.05. Abbreviations: HMGR, 3-hydroxy-3-methylglutaryl-CoA reductase; HMG-CoA, 3-hydroxy-3-methylglutaryl-CoA; HMGS, 3-hydroxy-3-methylglutaryl-CoA synthase; MVK, mevalonate 5-phosphokinase; 5-PMVA, 5-phosphomevalonate; PMVK, 5-phosphomevalonate phosphokinase; 5-PPMVA, 5-diphosphate mevalonate; MVDD, mevalonate diphosphate decarboxylase; IDP, isopentenyl diphosphate; IPPI, isopentenyl pyrophosphate isomerase; DMAP, Dimethylallyl diphosphate; GPPS, Geranyl diphosphate synthase; GPP, Geranyl diphosphate; PAL, phenylalanine ammonia lyase; C4H, cinnamic acid 4-hydroxylase; 4-CL, 4-Coumarate ligase; 4-HB-CoA, 4-hydroxybenzoyl-CoA; 4-HBA, 4-hydroxybenzoic acid. PGT, 4-hydroxybenzoate-3-geranyltransferase; GHQ, geranylhydroxyquinone, GHQH, geranylhydroquinone 3′′-hydroxylase; GHQ-3-OH, 3-hydroxy-geranyl hydroxy quinone; DSH, deoxyshikonin hydroxylase; SAT, shikonin acyl transferase; AAT, alkannin acyl transferase.
Paper: Dynamics of alkannin/shikonin biosynthesis in response to jasmonate and salicylic acid in Lithospermum officinale. Muhammad Ahmad, et al. Sci Rep. 2022;12:17093. PMC9554848, F1
Pathway figure: Dynamics of alkannin/shikonin biosynthesis in response to jasmonate and salicylic acid in Lithospermum officinale
